Organism: Homo sapiens
Source: UniProt keyword, keyword

Members (47):
- ACAP1, ACSL1, ACTR1B, AGO2, AP1B1, ARHGAP5, ATP2A2, CKB, CPT1A, CRMP1, DNM1, DYNLT3, EPX, GOT2, HSPA5, IL36A, LILRA2, LILRA4, LPL, LPO, MGLL, NPEPPS, NXF1, PANK4, PPP3CA, PREB, PRG2, PRKAR1B, PRPH, RNASE2, RNASE3, SGPL1, SLC32A1, SOD2, SPG7, TPI1, TUBA1A, TUBA1B, TUBA1C, TUBA3C, TUBA3D, TUBA3E, TUBA4A, VPS16, YWHAB, YWHAQ, ZNF432

Category: Nitration